p53 pathway
Organism: Rattus norvegicus. WikiPathways WP655.
Classified as: p53 signaling pathway

p53 (also known as protein 53 or tumor protein 53), is a transcription factor which in humans is encoded by the TP53 gene. p53 is important in multicellular organisms, where it regulates the cell cycle and thus functions as a tumor suppressor that is involved in preventing cancer. As such, p53 has been described as "the guardian of the genome," "the guardian angel gene," and the "master watchman," referring to its role in conserving stability by preventing genome mutation.

Steps of the pathway (the order is not curated; it follows the arrows of the diagram):
1. γ-irradiation leads to DNA damage (dashed line)
2. DNA damage leads to Atm (dashed line)
3. DNA damage leads to ATR (Xrn1) (dashed line)
4. Atm leads to Chek2
5. Chek2 leads to p53 (Tp53)
6. p53 (Tp53) leads to Mdm2
7. p53 (Tp53) leads to DNA
8. Mdm2 inhibits p53 (Tp53)
9. Mdm2 inhibits Mdm-X (Mdm4)
10. Mdm-X (Mdm4) leads to Mdm2
11. Mdm-X (Mdm4) inhibits p53 (Tp53)
12. DNA leads to p21 (Cdkn1a)
13. DNA leads to 14-3-3-σ (Sfnl1)
14. DNA leads to Rprm
15. DNA leads to Gadd45a
16. DNA leads to B99 (Gtse1)
17. DNA leads to Fas
18. DNA leads to Bax
19. DNA leads to Pigs (Ei24)
20. DNA leads to scotin (Shisa5)
21. DNA leads to IGF-BP3 (Igfbp3)
22. DNA leads to PAI (Serpine1)
23. DNA leads to p53R2 (Rrm2b)
24. DNA leads to Pten
25. DNA leads to TSAP6
26. DNA leads to Mdm2
27. p21 (Cdkn1a) inhibits (Cyclin D, Cdk2, Cdk4/6 (Cdk6), Cyclin E (Ccne1))
28. (Cyclin D, Cdk2, Cdk4/6 (Cdk6), Cyclin E (Ccne1)) leads to G1 arrest (dashed line)
29. G1 arrest leads to Cell cycle arrest (dashed line)
30. 14-3-3-σ (Sfnl1) inhibits (Cdc2a (Cdk1), Cyclin B (Ccnb1))
31. (Cdc2a (Cdk1), Cyclin B (Ccnb1)) leads to G2 arrest (dashed line)
32. G2 arrest leads to Cell cycle arrest (dashed line)
33. Gadd45a inhibits (Cdc2a (Cdk1), Cyclin B (Ccnb1))
34. Fas leads to Casp8 (dashed line)
35. Casp8 leads to Bid
36. Casp8 leads to Casp3
37. Bid leads to CytC (Cycs) (dashed line)
38. CytC (Cycs) leads to Casp9
39. Casp9 leads to Casp3
40. Casp3 leads to Apoptose (dashed line)
41. Bax leads to Noxa (Pmaip1)
42. Noxa (Pmaip1) leads to PUMA
43. PUMA leads to CytC (Cycs) (dashed line)
44. Pigs (Ei24) leads to ROS
45. ROS leads to CytC (Cycs) (dashed line)
46. scotin (Shisa5) leads to PERP
47. PERP leads to PAG608 (Zmat3)
48. PAG608 (Zmat3) leads to Siah (Siah1)
49. Siah (Siah1) leads to CytC (Cycs) (dashed line)
50. IGF-BP3 (Igfbp3) inhibits Igf1
51. Igf1 leads to Apoptose (dashed line)
52. PAI (Serpine1) leads to Adgrb1
53. Adgrb1 leads to KAI (Cd82)
54. KAI (Cd82) leads to Maspin (Serpinb5)
55. Maspin (Serpinb5) leads to and metastasis; Inhibition of angiogenesis (dashed line)
56. p53R2 (Rrm2b) leads to Gadd45a
57. Gadd45a leads to Sestrins (Sesn1)
58. Sestrins (Sesn1) leads to DNA repair and; damage prevention (dashed line)
59. Pten leads to Tsc2
60. Tsc2 leads to IGF-BP3 (Igfbp3)
61. IGF-BP3 (Igfbp3) leads to IGF-1/mTOR pathway; Inhibition of (dashed line)
62. TSAP6 leads to secretion; Exosome mediated (dashed line)
63. Mdm2 leads to Cop-1
64. Cop-1 leads to PIRH-2 (Rchy1)
65. PIRH-2 (Rchy1) leads to Cyclin G (Ccng1)
66. Cyclin G (Ccng1) leads to Siah1a
67. Siah1a leads to Wip1 (Ppm1d)
68. Wip1 (Ppm1d) leads to p73 (Tp73)
69. p73 (Tp73) leads to p53 negative feedback (dashed line)
70. ATR (Xrn1) leads to Chek1
71. ATR (Xrn1) leads to p53 (Tp53)
72. Chek1 leads to p53 (Tp53)
73. UV leads to DNA damage (dashed line)
74. Genotoxic drugs leads to DNA damage (dashed line)
75. Heat/cold shock; Nutrition deprivation leads to Hypoxia (dashed line)
76. Hypoxia leads to p53 (Tp53) (dashed line)
77. Nitric Oxide leads to p53 (Tp53) (dashed line)
78. Oncogen Activation leads to p14ARF (Cdkn2a) (dashed line)
79. p14ARF (Cdkn2a) inhibits Mdm2
80. Apaf-1 (Apaf1) leads to Casp9

Gene products (46): Casp8, Serpinb5, Sfnl1, Tsc2, Cdk1, Shisa5, Zmat3, Tp53, Chek2, Rprm, Adgrb1, Apaf1, Cd82, Pten, Cdkn1a, Atm, Gtse1, Igfbp3, Pmaip1, Rrm2b, Bid, Gadd45a, Perp, Serpine1, Xrn1, Cycs, Ccnb1, Ccng1, Bax, Casp9, Mdm4, Igf1, Sesn1, Ppm1d, Cdkn2a, Fas, Tp73, Casp3, Mdm2, Siah1, Cdk2, Cdk6, Chek1, Ei24, Rchy1, Ccne1

Diagram labels: Stress signals; Target genes; Response; Mitochondrion
Literature for components:
- p53 (Tp53): PMID 19043449, 17000718
References:
- Nelson DM et al. (2006) p53-independent induction of rat hepatic Mdm2 following administration of phenobarbital and pregnenolone 16alpha-carbonitrile. Toxicol Sci. PMID 17000718
- Vazquez A et al. (2008) The genetics of the p53 pathway, apoptosis and cancer therapy. Nat Rev Drug Discov. PMID 19043449